Caption: A proposed model of PrtR involved in transitions between acute and chronic infections. PrtR-mediated T3SS and pyocin regulation was reported in a previous study (). In response to environmental signals, the expression of PrtR was repressed, and thus levels of LadS, GacA and GacS, and RsmY and RsmZ are elevated, which in turn antagonize the activity of RsmA, resulting in a shift toward the biofilm-associated phenotype. We also find that PrtR interacts with SiaD and thus regulates intracellular c-di-GMP levels. PrtR involved in biofilm formation is dependent on SiaD and c-di-GMP concentrations. The regulatory pathways identified in the present study are represented by red lines.
Paper: The Pyocin Regulator PrtR Regulates Virulence Expression of Pseudomonas aeruginosa by Modulation of Gac/Rsm System and c-di-GMP Signaling Pathway. Hongying Jiao, et al. Infect Immun. 2021 Feb;89(2):e00602-20. PMC7822137, F7
Pathway figure: Pyocin Regulator PrtR Regulates Virulence Expression of Pseudomonas aeruginosa by Modulation of Gac/Rsm System and c-di-GMP Signaling Pathway
